Pathway figure: Cannabinoids Regulate Sensory Processing in Early Olfactory and Visual Neural Circuits
Paper: Cannabinoids Regulate Sensory Processing in Early Olfactory and Visual Neural Circuits. Thomas Heinbockel, et al. Front Neural Circuits. 2021;15:662349. PMC8294086, F1

Caption: Diagrams of the olfactory (A) and visual (B) pathway. (A) GL—glomerulus, LOT—lateral olfactory tract, AON—anterior olfactory nucleus, OT—olfactory tubercle, PC—piriform cortex, EC—entorhinal cortex, AC—amygdaloid complex, TT—tenia tecta, nLOT—nucleus of Lateral Olfactory Tract. (B) Simplified visual pathway of light responses through photoreceptors, bipolar cells, and ganglion cells and on to lateral geniculate nucleus (LGN) in the thalamus. Retinal horizontal and amacrine cells are omitted to highlight the pathway of the light response.
